TTF1: innate immunity interactions
Curated in InnateDB. Organism: Homo sapiens.

BCL6 interacts with TTF1 (physical association; TTF1 dna). chromatin immunoprecipitation assay, germinal center B cell, tonsil, PMID 19965633